Relations of Homo sapiens RNMT in PhosphoSitePlus, through Pathway Commons

RNMT has its phosphorylation controlled by CDK1 [PMID 21712546, 21983960, 23749302, 24719451, 26942677].